A drug

## Properties
Formula: C17H21NO4. 3H2O. HBr
Exact mass: 437.1049
Mol weight: 438.31

## Efficacy
Antispasmodic, Midriatic, Muscarinic acetylcholine receptor antagonist

## Targets
muscarinic cholinergic receptor antagonist [HSA:1128 1129 1131 1132
1133]

## Pathways of the targets
cAMP signaling pathway (hsa04024)
Neuroactive ligand-receptor interaction (hsa04080)
Cholinergic synapse (hsa04725)

## Interactions
Drug interaction

## Class
Neuropsychiatric agent
DG01491  Muscarinic cholinergic receptor antagonist
Gastrointestinal agent
DG01762  Antiemetic

The drug described above: Scopolamine hydrobromide (USP)
KEGG drug D02071
Also called: Scopolamine hydrobromide hydrate (JP18); Scopolamine hydrobromide trihydrate; Hysco (TN); Isopto hyoscine (TN)

## Classification
Anatomical Therapeutic Chemical (ATC) classification > A ALIMENTARY TRACT AND METABOLISM > A04 ANTIEMETICS AND ANTINAUSEANTS > A04A ANTIEMETICS AND ANTINAUSEANTS > A04AD Other antiemetics > A04AD01 Scopolamine
Anatomical Therapeutic Chemical (ATC) classification > N NERVOUS SYSTEM > N05 PSYCHOLEPTICS > N05C HYPNOTICS AND SEDATIVES > N05CM Other hypnotics and sedatives > N05CM05 Scopolamine
Anatomical Therapeutic Chemical (ATC) classification > S SENSORY ORGANS > S01 OPHTHALMOLOGICALS > S01F MYDRIATICS AND CYCLOPLEGICS > S01FA Anticholinergics > S01FA02 Scopolamine
USP drug classification > Gastrointestinal Agents > Antispasmodics, Gastrointestinal > Scopolamine
Classification of Japanese OTC drugs > Agents for nervous and sensory systems > 06 Antivertigo drugs (incl. motion/morning sickness remedies)
Classification of Japanese OTC drugs > Agents for digestive organs > 15 Stomach pain and cramp relievers
Risk category of Japanese OTC drugs > Second-class OTC drugs > Inorganic and organic chemicals > Scopolamine
Drug groups > Neuropsychiatric agent > DG01491  Muscarinic cholinergic receptor antagonist > DG00065  Scopolamine
Drug groups > Gastrointestinal agent > DG01762  Antiemetic > DG00065  Scopolamine
Target-based classification of drugs > G Protein-coupled receptors > Rhodopsin family > Acetylcholine (muscarinic) > CHRM
Drugs listed in the Japanese Pharmacopoeia > Chemicals

## Comment
Tropane derivative
ATC code: A04AD01 N05CM05 S01FA02
Chemical structure group: DG00065
Product (DG00065): D00138<US>

## Cross-references
CAS: 6533-68-2
PubChem: 7849133
LigandBox: D02071
NIKKAJI: J1.587.796K
